Compound: 3,4-Dihydro-2-methylene-3-oxo-2H-1,4-benzoxazine-5-carboxylate
KEGG compound C21306

[Properties]
- Formula: C10H7NO4
- Exact mass: 205.0375
- Mol weight: 205.17

[Reactions]
- 3-(1-Carboxyvinyloxy)anthranilate <=> 3,4-Dihydro-2-methylene-3-oxo-2H-1,4-benzoxazine-5-carboxylate (R11362)
- 3,4-Dihydro-2-methylene-3-oxo-2H-1,4-benzoxazine-5-carboxylate <=> 3,4-Dihydro-7-hydroxy-2-methylene-3-oxo-2H-1,4-benzoxazine-5-carboxylate (R11363, EC 1.14.-.-)

[Pathways]
- Biosynthesis of enediyne antibiotics (map01059)
- Metabolic pathways (map01100)
- Biosynthesis of secondary metabolites (map01110)

[Modules]
- C-1027 benzoxazolinate moiety biosynthesis, chorismate => benzoxazolinyl-CoA (M00826)

[Cross-references]
- PubChem: 319902554
